TSGA10: innate immunity interactions
Curated in InnateDB. Organism: Homo sapiens.

ACTG1 interacts with TSGA10 (physical association). affinity chromatography technology, monocyte, peripheral blood, PMID 20797700
AES interacts with TSGA10 (physical association). two hybrid, PMID 25416956
FLNA interacts with TSGA10 (physical association). affinity chromatography technology, macrophage, peripheral blood, PMID 20797700
MYH9 interacts with TSGA10 (physical association). affinity chromatography technology, macrophage, peripheral blood, PMID 20797700
MYL6 interacts with TSGA10 (physical association). affinity chromatography technology, macrophage, peripheral blood, PMID 20797700
PLEC interacts with TSGA10 (physical association). affinity chromatography technology, macrophage, peripheral blood, PMID 20797700
TSGA10 interacts with BIRC2 (physical association). two hybrid, PMID 21516116; two hybrid, PMID 25416956
TSGA10 interacts with TTN (physical association). affinity chromatography technology, macrophage, peripheral blood, PMID 20797700
TUBA3C interacts with TSGA10 (physical association). affinity chromatography technology, macrophage, peripheral blood, PMID 20797700
TUBB interacts with TSGA10 (physical association). affinity chromatography technology, macrophage, peripheral blood, PMID 20797700
VIM interacts with TSGA10 (physical association). affinity chromatography technology, monocyte, peripheral blood, PMID 20797700; anti bait coimmunoprecipitation, monocyte, peripheral blood, PMID 20797700